amiprophos methyl
Homo sapiens, Comparative Toxicogenomics Database, MeSH C017823

Amiprophos methyl metabolite affects the activity of protein:
- TP53 (PMID 35435491)
